Cyantraniliprole: biotransformation pathway (enviPath, EAWAG-SOIL)

The overall route of degradation of cyantraniliprole was derived from a combination of aerobic soil degradation and anaerobic soil degradation as well as photolysis in moist soil, described in detail in Part A. The degradation process is complex and proceeds along at least two major pathways in dark soil and via a combination of aerobic soil degradation as well as photodegradation in moist soil. The degradation pathways will be referred to as the IN-J9Z38 pathway, IN-JCZ38 pathway, and the photodegradation pathway, in this discussion of degradation processes. Degradation of cyantraniliprole in dark aerobic soil proceeded along two pathways, the IN-J9Z38 pathway and the IN-JCZ38 pathway. Formation of IN-J9Z38 is primarily a hydrolysis controlled dehydration-cyclization reaction. IN-J9Z38 degraded in succession to mainly IN-K5A77 and IN-K5A78, both of which involve hydrolytic conversion of the cyano group into an amide and then to the carboxylic acid. Initial formation of IN-JCZ38 also involves a conversion of the cyano group to an amide, and subsequent transformations involve a combination of demethylation of –CONHCH3 as well further hydrolysis of the amide to a carboxylic acid. The metabolites in the IN-JCZ38 pathway can in principle undergo cyclization of the bridging amide group to form the pyrimidine ring at any stage, hence, conversion of IN-JSE76 to IN-K5A78, and conversion of IN-K5A79 to IN-PLT97 was not only feasible, but was actually observed. Some of these conversions were established via transformations observed when the individual metabolites were investigated in metabolite dosed soil degradation studies. Minor metabolites, IN-K7H19, INM2G98, and IN-DBC80 were also identified, although they were not present in amounts exceeding 5% of the applied amounts in any system, with the exception of the IN-M2G98 metabolite which was observed as a major metabolite in the INK5A79 dosed study. There were numerous additional metabolites, but none of them exceeded 1 to 2% of the total residue and were not identifiable. Formation of CO2 from both radiolabels indicated that the parent compound can be mineralized. Characterization of non-extractable residue also showed significant portion of the material associated with humic and fulvic acid fractions, which infers that small molecules formed may become a part of soil organic matter.